CGAS/STING-signaling through Post-Translational Modifications (PTMs)
Negative Regulation of Cytosolic Sensing of DNA. Takayuki Abe, et al. Int Rev Cell Mol Biol. 2019;344:91-115. PMC7105005, F2

Regulation of cGAS/STING-signaling through Post-Translational Modifications (PTMs). Ubiquitin E3 ligases as well as ubiquitin specific proteases (USPs) regulate STING function and localization. In addition, ubiquitin-mediated proteasome pathway can lead to degradation of STING and termination of signaling activation—ULK1 controls STING degradation. Detailed description and identity of targeted residues in cGAS and STING are described in the text. Ub, Ubiquitin; S, SUMOylation; P, Phosphorylation; 11, K11-linked Ub; 27, K27-linked Ub; 33, K33-linked Ub; 48, K48-linked Ub; 63, K63-linked Ub; T4, TTLL (tubulin tyrosine ligase-like enzymes) 4; T6, TTLL6; ULK1, UNC-51-like kinase.

Possible Homo sapiens genes, matched automatically to the figure's text: TRIM29, RNF5, RNF26, MUL1, TRIM32, TRIM56, CGAS, TRIM38, AMFR, INSIG1, SENP2, RNF185, ULK1, TBK1, SENP7, USP20, USP18, IRF3, USP13
